lipid IVA biosynthesis (MetaCyc pathway)

6 reactions in ModelSEED biochemistry, ordered through shared intermediates.

1. H2O + UDP-2,3-bis(3-hydroxytetradecanoyl)glucosamine => 2 H+ + UMP + Lipid X
  UDP-2,3-bis[(3R)-3-hydroxymyristoyl]-alpha-D-glucosamine 2,3-bis[(3R)-3-hydroxymyristoyl]-beta-D-glucosaminyl 1-phosphate phosphohydrolase, rxn03130; EC 3.6.1.54
2. UDP-2,3-bis(3-hydroxytetradecanoyl)glucosamine + Lipid X <=> UDP + H+ + Lipid A disaccharide
  UDP-2,3-bis(3-hydroxytetradecanoyl)glucosamine:2,3-bis-(3-hydroxytetradecanoyl)-alpha-D-glucosaminyl-1-phosphate 2,3-bis(3-hydroxytetradecanoyl)-glucosaminyltransferase, rxn03159; EC 2.4.1.182; dG'0 -3.6 +/- 0.5 kcal/mol (eQuilibrator)
3. ATP + Lipid A disaccharide <=> ADP + H+ + Lipid IV(A)
  ATP:2,3,2',3'-tetrakis(3-hydroxytetradecanoyl)-D-glucosaminyl-beta-D-1,6-glucosaminyl-alpha-phosphate 4-O'-phosphotransferase, rxn03181; EC 2.7.1.130; dG'0 -2.6 +/- 0.4 kcal/mol (eQuilibrator)
4. UDP-2,3-bis(3-hydroxytetradecanoyl)glucosamine + ACP <=> UDP-3-O-(beta-hydroxymyristoyl)-D-glucosamine + HMA
  (3R)-3-hydroxymyristoyl-[acyl-carrier protein]:UDP-3-O-[(3R)-3-hydroxymyristoyl]-alpha-D-glucosamine N-acetyltransferase, rxn06723; EC 2.3.1.191
5. UDP-N-acetylglucosamine + H+ + HMA <=> UDP-3-O-(beta-hydroxymyristoyl)-N-acetylglucosamine + ACP
  (R)-3-Hydroxytetradecanoly-[acyl-carrier-protein]:UDP-N-acetyl-glucosamine 3-O-(3-hydroxytetradecanoyl)transferase, rxn06729; EC 2.3.1.129
6. H2O + UDP-3-O-(beta-hydroxymyristoyl)-N-acetylglucosamine <=> Acetate + UDP-3-O-(beta-hydroxymyristoyl)-D-glucosamine
  UDP-3-O-[(3R)-3-hydroxymyristoyl]-N-acetylglucosamine amidohydrolase, rxn03146; EC 3.5.1.108; dG'0 -2.1 +/- 0.6 kcal/mol (eQuilibrator)

Classes: Lipopolysaccharide Biosynthesis; Cell Structure Biosynthesis; Fatty Acid and Lipid Biosynthesis

Contained in: superpathway of (Kdo)2-lipid A biosynthesis; superpathway of lipopolysaccharide biosynthesis